Copper homeostasis and cuproptosis in health and disease
Copper homeostasis and cuproptosis in health and disease. Liyun Chen, et al. Signal Transduct Target Ther. 2022;7:378. PMC9681860, F2

Schematic model of cuproptosis. Cu ionophores such as elesclomol bind extracellular Cu and transport it to intracellular compartments. Cu then binds to lipoylated mitochondrial enzymes in the TCA cycle such as DLAT, inducing the aggregation of these proteins. FDX1/LIAS is an upstream regulator of protein lipoylation, facilitating the aggregation of mitochondrial proteins and loss of Fe–S clusters. Together, these aberrant processes lead to proteotoxic stress and ultimately cell death. Cu chelators such as TTM inhibit cuproptosis, while inhibitors of ferroptosis (Fer-1), necroptosis (Nec-1), and oxidative stress (NAC) have no effect on cuproptosis. The solid orange circles in the TCA cycle indicate metabolites that are relevant to the lipoic acid pathway. Created with BioRender. α-KG α-ketoglutarate, DLAT dihydrolipoamide S-acetyltransferase, FDX1 ferredoxin-1, Fe–S iron–sulfur, Fer-1 ferrostatin-1, LIAS lipoic acid synthetase, NAC N-acetyl cysteine, Nec-1 necrostatin-1, TCA tricarboxylic acid, TTM tetrathiomolybdate

Text mining of the figure suggests these Homo sapiens genes: FES, FDX1, LIAS, DLAT
Text mining of the figure suggests these Mus musculus genes: Fes, Fdx1, Lias, Dlat
